MNXR182469: alcohol oxidase

Reaction: hexacosan-1-ol + O2 = hexacosanal + H2O2
Mass and charge balanced.

The same reaction in each source database:
- ModelSEED rxn37771 (alcohol oxidase; ALCOHOL-OXIDASE-RXN.c.metaexp.CPD-7871_CPD-7883; alcohol:oxygen oxidoreductase; ethanol oxidase): O2 + 1-Hexacosanol = H2O2 + hexacosanal
